A compound

Properties
* Formula: C21H27NO
* Exact mass: 309.2093
* Mol weight: 309.44

Name of this compound: Diphenidol
KEGG compound C06961

Comment
* Same as: D03858

Cross-references
* CAS: 972-02-1
* PubChem: 9175
* ChEBI: 4638
* NIKKAJI: J7.202H
